CP 288886
Cavia porcellus, Comparative Toxicogenomics Database, MeSH C118021

Interactions in context:
- CP 288886 binds to and results in decreased activity of CYSLTR1 protein (PMID 9934474)
